Acvr1 (MGI:MGI:87911)
GO-CAM causal activity model. Organism: Mus musculus.

Annotated activities:
- Acvr1 has activin binding; input Inhba [physical interaction: PMID 7577669]
- Acvr1 has activin binding; input Acvr2a [physical interaction: PMID 1646080]
- Acvr1 has activin receptor activity, type I [direct assay: PMID 11376112]
- Acvr1 has growth factor binding [direct assay: PMID 8388127]
- Acvr1 acts causally upstream of or within gastrulation with mouth forming second [mutant phenotype: PMID 17117439]
- Acvr1 acts causally upstream of or within transforming growth factor beta receptor signaling pathway [author statement supported by traceable reference: PMID 12054694]
- Acvr1 acts causally upstream of or within germ cell development (occurs in primordial germ cell of yolk sac) [mutant phenotype: PMID 15289457]
- Acvr1 acts causally upstream of or within pharyngeal system development (results in development of branchial arch artery) [mutant phenotype: PMID 17078885]
- Acvr1 acts causally upstream of or within branching involved in blood vessel morphogenesis (occurs in aortico-pulmonary spiral septum) [mutant phenotype: PMID 17078885]
- Acvr1 acts causally upstream of or within determination of left/right symmetry [mutant phenotype: PMID 15531373]
- Acvr1 acts causally upstream of or within in utero embryonic development [mutant phenotype: PMID 15037318]
- Acvr1 acts causally upstream of or within branching involved in blood vessel morphogenesis (occurs in outflow tract) [mutant phenotype: PMID 17078885]
- Acvr1 acts causally upstream of or within neural crest cell migration (occurs in outflow tract) [mutant phenotype: PMID 15226263]
- Acvr1 acts causally upstream of or within gastrulation [mutant phenotype: PMID 10226013]
- Acvr1 acts causally upstream of or within smooth muscle cell differentiation (occurs in outflow tract) [mutant phenotype: PMID 17078885]
- Acvr1 acts causally upstream of or within urogenital system development [sequence orthology: GO_REF:0000008]
- Acvr1 acts causally upstream of or within mesoderm development (results in development of embryo) [mutant phenotype: PMID 17117439]
- Acvr1 acts causally upstream of or within mesoderm formation [mutant phenotype: PMID 10479450]
- Acvr1 acts causally upstream of or within embryo development (results in development of Meckel's cartilage) [mutant phenotype: PMID 15037318]
- Acvr1 acts causally upstream of or within embryo development (results in development of palatal shelf) [mutant phenotype: PMID 14729481, PMID 15037318]
- Acvr1 acts causally upstream of or within smooth muscle cell differentiation (occurs in aortico-pulmonary spiral septum) [mutant phenotype: PMID 17078885]
- Acvr1 acts causally upstream of or within heart development [mutant phenotype: PMID 16140292]
- Acvr1 acts causally upstream of or within mesoderm formation (results in formation of anatomical entity embryo) [mutant phenotype: PMID 17117439]
- Acvr1 acts causally upstream of or within heart development (results in development of outflow tract) [mutant phenotype: PMID 15226263]
- Acvr1 has protein binding; input Rasl11b [physical interaction: PMID 15239668]
- Acvr1 has transforming growth factor beta binding [direct assay: PMID 12054694]
- Acvr1 has transforming growth factor beta receptor activity, type I [direct assay: PMID 8388127]
Other statements:
- Acvr1 (located in apical part of cell) [direct assay: PMID 10704880]
- Acvr1 (located in plasma membrane) [direct assay: PMID 11376112]